Organism: Arabidopsis thaliana
Source: PlantGSEA

Genes (16):
- SWEET9 (Nodulin MtN3 family protein)
- SWEET12 (bidirectional sugar transporter SWEET12-like protein)
- SWEET16 (Nodulin MtN3 family protein)
- SWEET14 (Nodulin MtN3 family protein)
- AtVEX1 (Nodulin MtN3 family protein)
- SWEET3 (Nodulin MtN3 family protein)
- SWEET13 (Nodulin MtN3 family protein)
- SWEET17 (Nodulin MtN3 family protein)
- SAG29 (senescence-associated gene 29)
- SWEET1 (Nodulin MtN3 family protein)
- SWEET8 (Nodulin MtN3 family protein)
- SWEET10 (Nodulin MtN3 family protein)
- SWEET11 (Nodulin MtN3 family protein)
- SWEET7 (Nodulin MtN3 family protein)
- SWEET2 (Nodulin MtN3 family protein)
- SWEET6 (Nodulin MtN3 family protein)

Gene set: MISCELLANEOUS_MEMBRANE_PROTEIN_FAMILIES_MTN3-LIKE_PROTEIN_FAMILY
Miscellaneous Membrane Protein Families ,MTN3-like protein family
Collection: other
